Carbohydrate Metabolism:Glycolysis / Gluconeogenesis in an organism that the file does not name
Subsystem of OptFlux repository model iCY1106, a genome-scale metabolic model of an organism that the file does not name. It holds 21 reactions and 44 genes.

- H2O + nad+ + acetaldehyde => 2 H+ + NADH + acetate in the cytoplasm. aldehyde dehydrogenase (NAD+) (EC 1.2.1.3), encoded by (MA-073-414) or (MA-115-3) or (MA-090-227) or (MA-173-218) or (MA-184-103).
- adenosine 5'-triphosphate + acetate + CoA <=> adenosine 5'-monophosphate + diphosphate + acetyl coenzyme a in the cytoplasm. acetyl-CoA synthetase (EC 6.2.1.1), encoded by (MA-101-261) or (MA-139-252) or (MA-139-133).
- H2O + acetaldehyde + NADP+ => 2 H+ + acetate + NADPH in the cytoplasm. aldehyde dehydrogenase [NAD(P)[c] +] (EC 1.2.1.5), encoded by (MA-173-218) or (MA-320-50).
- H+ + acetaldehyde + NADPH => NADP+ + ethanol in the cytoplasm. Alcohol dehydrogenase (NADP[c] +) (EC 1.1.1.2), encoded by (MA-139-187) or (MA-189-159) or (MA-139-226) or (MA-139-258) or (MA-073-100).
- H+ + NADH + acetaldehyde <=> nad+ + ethanol in the cytoplasm. Alcohol dehydrogenase (EC 1.1.1.1), encoded by MA-073-100.
- acetate + CoA + adenosine 5'-triphosphate <=> acetyl coenzyme a + diphosphate + adenosine 5'-monophosphate in the mitochondrion. acetyl-CoA synthetase (EC 6.2.1.1), encoded by MA-139-133.
- CoA + pyruvate + nad+ <=> acetyl coenzyme a + NADH + CO2 in the mitochondrion. Pyruvate dehydrogenase complex (EC 1.2.4.1, 2.3.1.12, 1.8.1.4), encoded by MA-162-147 and MA-189-376 and MA-153-271 and MA-120-88 and MA-173-20.
- acetate + CoA + adenosine 5'-triphosphate <=> acetyl coenzyme a + diphosphate + adenosine 5'-monophosphate in the peroxisome. acetyl-CoA synthetase (EC 6.2.1.1), encoded by (MA-101-261) or (MA-139-252).
- alpha-d-glucose 1-phosphate <=> alpha-d-glucose 6-phosphate in the cytoplasm. Phosphoglucomutase (EC 5.4.2.2), encoded by (MA-153-224) or (MA-139-271).
- adenosine 5'-triphosphate + d-glucose <=> H+ + adenosine 5'-diphosphate + alpha-d-glucose 6-phosphate in the cytoplasm. hexokinase (EC 2.7.1.1), encoded by (MA-101-420) or (MA-101-444) or (MA-101-592) or (MA-206-33) or (MA-270-202).
- adenosine 5'-diphosphate + 3-Phospho-D-glyceroyl phosphate <=> adenosine 5'-triphosphate + 3-phospho-D-glycerate in the cytoplasm. Phosphoglycerate kinase (EC 2.7.2.3), encoded by MA-210-246.
- 3-phospho-D-glycerate <=> 2-Phospho-D-glycerate in the cytoplasm. Phosphoglycerate mutase (EC 5.4.2.1), encoded by (MA-334-522) or (MA-153-429).
- H+ + 2-Phospho-D-glycerate <=> H2O + phosphoenolpyruvate in the cytoplasm. phosphopyruvate hydratase (EC 4.2.1.11), encoded by (MA-101-360) or (MA-153-446).
- adenosine 5'-diphosphate + phosphoenolpyruvate => adenosine 5'-triphosphate + pyruvate in the cytoplasm. pyruvate kinase (EC 2.7.1.40), encoded by (MA-090-219) or (MA-139-189).
- adenosine 5'-triphosphate + beta-d-fructose 6-phosphate => H+ + adenosine 5'-diphosphate + beta-d-fructose 1,6-bisphosphate in the cytoplasm. 6-phosphofructokinase (EC 2.7.1.11), encoded by MA-073-219.
- H+ + beta-d-fructose 1,6-bisphosphate + H2O => beta-d-fructose 6-phosphate + orthophosphate in the cytoplasm. fructose-bisphosphatase (EC 3.1.3.11), encoded by MA-120-392.
- alpha-d-glucose 6-phosphate <=> beta-d-fructose 6-phosphate in the cytoplasm. Glucose-6-phosphate isomerase (EC 5.3.1.9), encoded by MA-184-44.
- H+ + beta-d-fructose 1,6-bisphosphate <=> d-glyceraldehyde 3-phosphate + glycerone phosphate in the cytoplasm. Fructose-bisphosphate aldolase (EC 4.1.2.13), encoded by (MA-055-178) or (MA-323-25).
- H+ + glycerone phosphate <=> d-glyceraldehyde 3-phosphate in the cytoplasm. triosephosphate isomerase (TIM) (EC 5.3.1.1), encoded by (MA-162-389) or (MA-189-182).
- orthophosphate + d-glyceraldehyde 3-phosphate + nad+ <=> 3 H+ + NADH + 3-Phospho-D-glyceroyl phosphate in the cytoplasm. glyceraldehyde-3-phosphate dehydrogenase (EC 1.2.1.12), encoded by (MA-073-646) or (MA-210-156).
- H+ + NADH + pyruvate <=> nad+ + (s)-lactate in the cytoplasm. L-lactate dehydrogenase (EC 1.1.1.27), encoded by (MA-067-159) or (MA-323-4).